MNXR165364: reaction in the MetaNetX namespace

Reaction: a holo-[acyl carrier protein] domain within a fatty acid synthase (MNXM1096808) + hexadecanoyl-CoA (MNXM1106160) = CoA (MNXM727276) + O-(S-hexadecanoylpantetheine-4'-phosphoryl)-L-serine residue (MNXM728537)
Mass and charge balanced.
EC numbers: 2.3.1

The same reaction in each source database:
- MetaCyc RXN66-644: a palmitoyl-[acp domain within a fatty acid synthase] + coenzyme A => palmitoyl-CoA + a holo-[acyl carrier protein] domain within a fatty acid synthase
